Pathway figure: Pathogen responses linked to autophagy
Paper: Autophagy and innate immunity: Insights from invertebrate model organisms. Cheng-Ju Kuo, et al. Autophagy. 2018;14(2):233-242. PMC5902216, F3
Candidate Homo sapiens genes, from OCR of the figure and alias matching: PRKD1, HSPG2, PLCE1, PLCZ1, PLCB1, PLCB2, PLCB3, PLCB4, PLCD1, PLCD3, PLCD4, PLCG1, PLCG2, MAPK1, MAPK3, MAPK11, MAPK12, MAPK13, MAPK14, MAPK8, MAPK9, MAPK10, EPHB2, GABARAPL2, GABARAPL1, TFEB

Caption: Pathogen responses linked to autophagy in Caenorhabditis elegans. Autophagy plays crucial roles in the defense against both intracellular and extracellular pathogens in the nematode C. elegans. The microsporidian pathogen Nematocida parisii is targeted for ubiquitination and recruitment of Atg8/LGG-1, which likely results in xenophagy. Replication of Salmonella enterica is restricted by localization to lysosomes. Staphylococcus aureus and the Bacillus thuringiensis pore-forming toxin Cry5B both induce transcription of autophagy-related genes via TFEB/HLH-30. Pseudomonas aeruginosa-induced necrosis of C. elegans is reduced by activation of autophagy through the MAPK/ERK signaling pathway. Autophagy (mitophagy) also clears mitochondria damaged by the P. aeruginosa virulence factor pyoverdine, thereby reducing mortality. See text for details and for autophagy genes linked to immunity in C. elegans.
